Curated chemical-gene interactions, Comparative Toxicogenomics Database
Organism: organism not stated

The compound results in increased activity of protein:
- AKT1 (PMID 16841179)

Compound: L 783281 (MeSH C119066)
